# GDF15-GFRAL-RET complex

Organism: Homo sapiens
Source: CORUM
Cell line: HEK293 cells
Purification: surface plasmon resonance
Reference: PMID 28846099

GDF15 binds to GFRAL, and this association is required for the recruitment of the coreceptor RET to the complex. Association with RET is necessary to elicit intracellular signaling in response to GDF15 stimulation needed for the regulation of food intake and body weight. The complex is expressed solely in the hindbrain.

Subunits (3):
- GDF15 (growth differentiation factor 15): Growth/differentiation factor 15
- RET (ret proto-oncogene): Proto-oncogene tyrosine-protein kinase receptor Ret
- GFRAL (GDNF family receptor alpha like): GDNF family receptor alpha-like

Functions: reduction of food intake in response to dietary excess; regulation of response to food; GDF15-GFRAL signaling pathway
